Curated chemical-gene interactions, Comparative Toxicogenomics Database
Organism: Homo sapiens

Effects on cell and tissue processes:
- the compound results in increased protein modification process, in Microsomes, Liver (PMID 26528891)

Compound: furosemide glucuronide (MeSH C036234)
